Staphylococcus aureus N315 (BioModels MODEL2007150001): Alanine, aspartate and glutamate metabolism
Organism: Staphylococcus aureus
18 reactions and 18 genes.
The model assigns no subsystems; reactions are grouped by the KEGG pathway of their KEGG reaction, so a group may be only a fragment of its pathway.

- L-Alanine + NAD+ + H2O <-> Pyruvate + Ammonia + NADH + H+ in the cytosol. L-Alanine:NAD+ oxidoreductase (deaminating) (EC 1.4.1.1), encoded by SA1272 or SA1531. KEGG R00396.
- (S)-1-Pyrroline-5-carboxylate + NAD+ + 2 H2O <-> L-Glutamate + NADH + H+ in the cytosol. L-1-Pyrroline-5-carboxylate:NAD+ oxidoreductase (EC 1.2.1.88), encoded by SA2341. KEGG R00707.
- 2 L-Glutamate + NADP+ <-> L-Glutamine + 2-Oxoglutarate + NADPH + H+ in the cytosol. L-Glutamate:NADP+ oxidoreductase (transaminating) (EC 1.4.1.13), encoded by SA0430 or SA0431. KEGG R00114.
- L-Glutamate + NAD+ + H2O <-> 2-Oxoglutarate + Ammonia + NADH + H+ in the cytosol. L-Glutamate:NAD+ oxidoreductase (deaminating) (EC 1.4.1.2, 1.4.1.3, 1.4.1.14), encoded by SA0819. KEGG R00243.
- 4-Aminobutanoate + 2-Oxoglutarate <-> Succinate semialdehyde + L-Glutamate in the cytosol. 4-Aminobutanoate:2-oxoglutarate aminotransferase (EC 2.6.1.19), encoded by SA2397. KEGG R01648.
- (S)-1-Pyrroline-5-carboxylate + NADP+ + 2 H2O <-> L-Glutamate + NADPH + H+ in the cytosol. L-1-Pyrroline-5-carboxylate:NAD+ oxidoreductase (EC 1.2.1.88), encoded by SA2341. KEGG R00708.
- 5-Phosphoribosylamine + Diphosphate + L-Glutamate <-> L-Glutamine + 5-Phospho-alpha-D-ribose 1-diphosphate + H2O in the cytosol. 5-Phosphoribosylamine:pyrophosphate phosphoribosyltransferase (EC 2.4.2.14), encoded by SA0922. KEGG R01072.
- L-Glutamine + D-Fructose 6-phosphate <-> L-Glutamate + D-Glucosamine 6-phosphate in the cytosol. L-Glutamine:D-fructose-6-phosphate aminotransferase (hexose (EC 2.6.1.16), encoded by SA1959. KEGG R00768.
- L-Aspartate + 2-Oxoglutarate <-> Oxaloacetate + L-Glutamate in the cytosol. L-Aspartate:2-oxoglutarate aminotransferase (EC 2.6.1.1), no gene assigned. KEGG R00355.
- L-Glutamate <-> 4-Aminobutanoate + CO2 in the cytosol. L-Glutamate 1-carboxy-lyase (EC 4.1.1.15), no gene assigned. KEGG R00261.
- ATP + L-Glutamate + Ammonia <-> ADP + Orthophosphate + L-Glutamine in the cytosol. L-Glutamate:ammonia ligase (ADP-forming) (EC 6.3.1.2), encoded by SA1150. KEGG R00253.
- 2 ATP + L-Glutamine + HCO3- + H2O <-> 2 ADP + Orthophosphate + L-Glutamate + Carbamoyl phosphate in the cytosol. Carbon-dioxide:L-glutamine amido-ligase (ADP-forming, (EC 6.3.5.5), encoded by SA1045 or SA1046. KEGG R00575.
- Carbamoyl phosphate + L-Aspartate <-> Orthophosphate + N-Carbamoyl-L-aspartate in the cytosol. Carbamoyl-phosphate:L-aspartate carbamoyltransferase (EC 2.1.3.2), encoded by SA1043. KEGG R01397.
- L-Asparagine + H2O <-> L-Aspartate + Ammonia in the cytosol. L-Asparagine amidohydrolase (EC 3.5.1.1, 3.5.1.38, 3.5.5.4), encoded by SA1310. KEGG R00485.
- GTP + IMP + L-Aspartate <-> GDP + Orthophosphate + N6-(1,2-Dicarboxyethyl)-AMP in the cytosol. IMP:L-aspartate ligase (GDP-forming) (EC 6.3.4.4), encoded by SA0016. KEGG R01135.
- N6-(1,2-Dicarboxyethyl)-AMP <-> Fumarate + AMP in the cytosol. N6-(1,2-Dicarboxyethyl)AMP AMP-lyase (EC 4.3.2.2), encoded by SA1724. KEGG R01083.
- N-(L-Arginino)succinate <-> Fumarate + L-Arginine in the cytosol. N-(L-Argininosuccinate) arginie-lyase (EC 4.3.2.1), encoded by SA0821. KEGG R01086.
- ATP + L-Citrulline + L-Aspartate <-> AMP + Diphosphate + N-(L-Arginino)succinate in the cytosol. L-Citrulline:L-aspartate ligase (AMP-forming) (EC 6.3.4.5), encoded by SA0822. KEGG R01954.

Genes: SA0430, SA0431, SA1272, SA1531, SA0819, SA2341, SA1043, SA0922, SA1959, SA2397, SA1310, SA0821, SA1724, SA1150, SA0016, SA0822, SA1045, SA1046